Reaction: sn-glycerol 3-phosphate (MNXM66) + an acyl-CoA (MNXM729257) = CoA (MNXM727276) + a 2-acyl-sn-glycerol 3-phosphate (MNXM729349)
Not balanced or not checked.
Compounds:
- sn-glycerol 3-phosphate (MNXM66; chebi:57597), C3H7O6P, charge -2, SMILES O=P([O-])([O-])OC[C@H](O)CO
- an acyl-CoA (MNXM729257; chebi:58342), C22H31N7O17P3S*, charge -4, SMILES [*]C(=O)SCCNC(=O)CCNC(=O)[C@H](O)C(C)(C)COP(=O)([O-])OP(=O)([O-])OC[C@H]1O[C@@H](N2C=NC3=C2N=CN=C3N)[C@H](O)[C@@H]1OP(=O)([O-])[O-]
- CoA (MNXM727276; chebi:57287), C21H32N7O16P3S, charge -4, SMILES CC(C)(COP(=O)([O-])OP(=O)([O-])OC[C@H]1O[C@@H](N2C=NC3=C2N=CN=C3N)[C@H](O)[C@@H]1OP(=O)([O-])[O-])[C@@H](O)C(=O)NCCC(=O)NCCS
- a 2-acyl-sn-glycerol 3-phosphate (MNXM729349; chebi:64982), C4H6O7P*, charge -2, SMILES [*]C(=O)O[C@H](CO)COP(=O)([O-])[O-]

The same reaction in each source database:
- Rhea: sn-glycerol 3-phosphate + an acyl-CoA = a 2-acyl-sn-glycerol 3-phosphate + CoA

Names: glycerol-3-phosphate 2-O-acyltransferase
EC numbers: 2.3.1.198 (glycerol-3-phosphate 2-O-acyltransferase)
Source identifiers: Rhea 33559
MetaNetX MNXR166891
